Ortholog: transmembrane protein 127
KEGG ortholog K25206
Symbol: TMEM127

[Diseases]
* Malignant paraganglioma (H01510)

[Functional classification]
* KEGG Orthology (KO) > Not Included in Pathway or Brite > Unclassified: signaling and cellular processes > Signaling proteins

[Genes in model organisms]
* Homo sapiens (human): TMEM127
* Mus musculus (house mouse): Tmem127
* Rattus norvegicus (rat): Tmem127
* Danio rerio (zebrafish): tmem127

[References]
* Qin Y et al. Germline mutations in TMEM127 confer susceptibility to pheochromocytoma. Nat Genet 42:229-33 (2010) PMID:20154675
